MNXR99763: Alpha-(1,3)-fucosyltransferase

Reaction: GDP (MNXM1103285) + (Gal)4 (Glc)1 (GlcNAc)3 (LFuc)1 (Cer)1 (MNXM1104501) = NLc8Cer (MNXM12473) + GDP-L-fucose (MNXM1364175)
Not balanced or not checked.
Compounds:
- GDP (MNXM1103285; chebi:58189), C10H12N5O11P2, charge -3, SMILES NC1=NC2=C(N=CN2[C@@H]2O[C@H](COP(=O)([O-])OP(=O)([O-])[O-])[C@@H](O)[C@H]2O)C(=O)N1
- (Gal)4 (Glc)1 (GlcNAc)3 (LFuc)1 (Cer)1 (MNXM1104501; biggM:fucgalacglc13galacglcgal14acglcgalgluside_hs), C79H135N4O47*, charge 0, SMILES [*]C(=O)N[C@@H](CO[C@@H]1O[C@H](CO)[C@@H](O[C@@H]2O[C@H](CO)[C@H](O)[C@H](O[C@@H]3O[C@H](CO)[C@@H](O[C@@H]4O[C@H](CO[C@@H]5O[C@H](CO)[C@@H](O[C@@H]6O[C@H](CO)[C@H](O)[C@H](O)[C@H]6O[C@@H]6O[C@@H](C)[C@@H](O)[C@@H](O)[C@@H]6O)[C@H](O)[C@H]5NC(C)=O)[C@H](O)[C@H](O[C@@H]5O[C@H](CO)[C@@H](O[C@@H]6O[C@H](CO)[C@H](O)[C@H](O)[C@H]6O)[C@H](O)[C@H]5NC(C)=O)[C@H]4O)[C@H](O)[C@H]3NC(C)=O)[C@H]2O)[C@H](O)[C@H]1O)[C@H](O)/C=C/CCCCCCCCCCCCC
- NLc8Cer (MNXM12473; biggM:galacglc13galacglcgal14acglcgalgluside_hs), C74H128N4O43, charge 0, SMILES CCCCCCCCCCCCC/C=C/[C@@H](O)[C@H](CO[C@@H]1O[C@H](CO)[C@@H](O[C@@H]2O[C@H](CO)[C@H](O)[C@H](O[C@@H]3O[C@H](CO)[C@@H](O[C@@H]4O[C@H](CO)[C@H](O)[C@H](O[C@@H]5O[C@H](CO)[C@@H](O[C@@H]6O[C@H](CO)[C@H](O)[C@H](O[C@@H]7O[C@H](CO)[C@@H](O[C@@H]8O[C@H](CO)[C@H](O)[C@H](O)[C@H]8O)[C@H](O)[C@H]7NC(C)=O)[C@H]6O)[C@H](O)[C@H]5NC(C)=O)[C@H]4O)[C@H](O)[C@H]3NC(C)=O)[C@H]2O)[C@H](O)[C@H]1O)NC(C)=O
- GDP-L-fucose (MNXM1364175; chebi:17009), C16H25N5O15P2, charge 0, SMILES C[C@@H]1OC(OP(=O)(O)OP(=O)(O)OC[C@H]2O[C@@H](N3C=NC4=C3N=C(N)NC4=O)[C@H](O)[C@@H]2O)[C@@H](O)[C@H](O)[C@@H]1O

The same reaction in each source database:
- BiGG FUT99g (Alpha-(1,3)-fucosyltransferase): GDP C10H12N5O11P2 + H+ + (Gal)4 (Glc)1 (GlcNAc)3 (LFuc)1 (Cer)1 = NLc8Cer + GDP-L-fucose
